GDP-N-formyl-alpha-D-perosamine (cpd39504) in ModelSEED biochemistry

formula C17H24N6O15P2, charge -2; SMILES C[C@H]1O[C@H](OP(=O)([O-])OP(=O)([O-])OC[C@H]2O[C@@H](n3cnc4c(=O)[nH]c(N)nc43)[C@H](O)[C@@H]2O)[C@@H](O)[C@@H](O)[C@@H]1NC=O; InChIKey IPOGOXMRDKQDJS-KFYKYABVSA-L

Synonyms: GDP-4-formamido-4,6-dideoxy-alpha-D-mannose; GDP-4-formamido-4,6-dideoxy-alpha-D-mannose(2-)

MetaCyc CPD-24437; ChEBI 176524

Formed in:
- 10-Formyltetrahydrofolate + 4-amino-4,6-dideoxy-D-mannose <=> H+ + Tetrahydrofolate + GDP-N-formyl-alpha-D-perosamine (rxn56556)
- 4-amino-4,6-dideoxy-D-mannose + FORMYL-THF-GLU-N <=> H+ + THF-GLU-N + GDP-N-formyl-alpha-D-perosamine (rxn58600)
Consumed in:
- GDP-N-formyl-alpha-D-perosamine + alpha-D-Rha4NFo-(1->3)-alpha-D-Man-(1->3)-alpha-D-Man-(1->3)-beta-D-QuiNAc-PP-Und <=> GDP + H+ + alpha-D-Rha4NFo-(1->2)-alpha-D-Rha4NFo-(1->3)-alpha-D-Man-(1->3)-alpha-D-Man-(1->3)-beta-D-QuiNAc-PP-Und (rxn57423)
- GDP-N-formyl-alpha-D-perosamine + alpha-D-Rha4NFo-(1->2)-alpha-D-Rha4NFo-(1->3)-alpha-D-Man-(1->3)-alpha-D-Man-(1->3)-beta-D-QuiNAc-PP-Und <=> GDP + H+ + Brucella abortus O antigen (A form) (rxn59204)
- GDP-N-formyl-alpha-D-perosamine + alpha-D-Man-(1->3)-alpha-D-Man-(1->3)-beta-D-QuiNAc-PP-Und <=> GDP + H+ + alpha-D-Rha4NFo-(1->3)-alpha-D-Man-(1->3)-alpha-D-Man-(1->3)-beta-D-QuiNAc-PP-Und (rxn60312)